Hemicellulose degradation locus of Segatella copri DSM 18205 (PUL0763)
============================================================

Experimentally studied polysaccharide utilization locus (dbCAN-PUL).
Substrate: Hemicellulose
Direction: degradation
Organism: Segatella copri DSM 18205
Genome: NZ_CP102288.1, 3309626-3319524
Loci: NQ544_13890-NQ544_13915
Evidence: RNA-seq, qRT-PCR, gas chromatography and mass spectrometry, thin layer chromatography
PMID: 39636128
CAZyme families: CE6|CE1,GH31_4,GH43_2|CBM6|GH8
Paper: Transcriptional delineation of polysaccharide utilization loci in the human gut commensal Segatella copri DSM18205 and co-culture with exemplar Bacteroides species on dietary plant glycans. 39636128, Appl Environ Microbiol. 2025 Jan 31;91(1):e0175924. doi: 10.1128/aem.01759-24. Epub 2024 Dec 5.

There is growing interest in members of the genus Segatella (family Prevotellaceae) as members of a well-balanced human gut microbiota (HGM). Segatella are particularly associated with the consumption of a diet rich in plant polysaccharides comprising dietary fiber. However, understanding of the molecular basis of complex carbohydrate utilization in Segatella species is currently incomplete. Here, we used RNA sequencing (RNA-seq) of the type strain Segatella copri DSM 18205 (previously Prevotella copri CB7) to define precisely individual polysaccharide utilization loci (PULs) and associated carbohydrate-active enzymes (CAZymes) that are implicated in the catabolism of common fruit, vegetable, and grain polysaccharides (viz. mixed-linkage beta-glucans, xyloglucans, xylans, pectins, and inulin). Although many commonalities were observed, several of these systems exhibited significant compositional and organizational differences vis-a-vis homologs in the better-studied Bacteroides (sister family Bacteroidaceae), which predominate in post-industrial HGM. Growth on beta-mannans, beta(1, 3)-galactans, and microbial beta(1, 3)-glucans was not observed, due to an apparent lack of cognate PULs. Most notably, S. copri is unable to grow on starch, due to an incomplete starch utilization system (Sus). Subsequent transcriptional profiling of bellwether Ton-B-dependent transporter-encoding genes revealed that PUL upregulation is rapid and general upon transfer from glucose to plant polysaccharides, reflective of de-repression enabling substrate sensing. Distinct from previous observations of Bacteroides species, we were unable to observe clearly delineated substrate prioritization on a polysaccharide mixture designed to mimic in vitro diverse plant cell wall digesta. Finally, co-culture experiments generally indicated stable co-existence and lack of exclusive competition between S. copri and representative HGM Bacteroides species (Bacteroides thetaiotaomicron and Bacteroides ovatus) on individual polysaccharides, except in cases where corresponding PULs were obviously lacking. IMPORTANCE: There is currently a great level of interest in improving the composition and function of the human gut microbiota (HGM) to improve health. The bacterium Segatella copri is prevalent in people who eat plant-rich diets and is therefore associated with a healthy lifestyle. On one hand, our study reveals the specific molecular systems that enable S. copri to proliferate on individual plant polysaccharides. On the other, a growing body of data suggests that the inability of S. copri to grow on starch and animal glycans, which dominate in post-industrial diets, as well as host mucin, contributes strongly to its displacement from the HGM by Bacteroides species, in the absence of direct antagonism.

Genes in order:

NQ544_RS13890, 1-1911 (-): CAZyme, CE6 + CE1
NQ544_RS13895, 2273-2431 (+): RagB/SusD family nutrient uptake outer membrane protein
NQ544_RS13900, 2550-5066 (+): CAZyme, GH43_2 + CBM6 + GH8
NQ544_RS13905, 5110-5784 (+): acetylxylan esterase
NQ544_RS13915, 7362-9899 (+): CAZyme, GH31_4